Pathway: 3,4-dihydroxybenzoate biosynthesis
Organism: Penicillium rubens (strain ATCC 28089 / DSM 1075 / NRRL 1951 / Wisconsin 54-1255) (Penicillium chrysogenum)

Class: Aromatic compound metabolism

Sub-pathway: 3,4-dihydroxybenzoate from 3-dehydroquinate
Step 1 of 2: Catabolic 3-dehydroquinase, gene qutE, UniProt B6H4C6, EC 4.2.1.10
  3-dehydroquinate = 3-dehydroshikimate + H2O [RHEA:21096]
  Evidence for the pathway: by sequence model
